Pathway figure: YAP activation in KCs
Paper: YAP/TAZ Signalling Controls Epidermal Keratinocyte Fate. Maria D. Pankratova, et al. Int J Mol Sci. 2024 Dec;25(23). PMC11641583, F2
Possible Homo sapiens genes, matched automatically to the figure's text: KRT14, KRT5, PKP4, DSG1, PKP1, DSG3, NF2, THY1, SRC, SAV1, MST1, ANXA2, MOB2, LATS2, LATS1, AREG, EGFR, TEAD4, TEAD2, TEAD3, TEAD1, KLF4, ARID1A

Caption: Mechanisms of YAP activation in KCs. The canonical Hippo signalling pathway via the kinases MST1/2 and LATS1/2 inactivate YAP/TAZ via serine phosphorylation to enhance retention in the cytoplasm and/or proteasomal degradation. Phosphorylated YAP is sequestered in the cytoplasm by a membrane protein complex that includes AJs, desmosome proteins, integrins, and their cytoplasmic adaptors. In the complex, α-catenin controls YAP/TAZ activity and phosphorylation by modulating their interaction with 14-3-3 proteins and PP2AC. DSG3 and its adaptor protein plakophilin 1 (PKP1) are also involved in the membrane complex sequestration of YAP. Plakophilin 4 (PKP4) may function as a recruiter of YAP to the junctional zone or as a mediator of the disruptor of the YAP/TAZ/SAV1/LATS1 complex. ANXA2 was identified as a Hippo pathway modulator that controls YAP phosphorylation. Keratin filaments (KRT4/15) also control YAP activation through 14-3-3σ binding. Stabilisation of F-actin with functioning myosin II and ARP2/3 is required for stiffness-induced nuclear localisation of YAP/TAZ. Integrin/Src signalling contributes to the nuclear localisation of YAP, as Src can directly phosphorylate YAP at the three binding sites, activating it. Src activation mediated by integrin α6β4 negatively regulates α-catenin, whereas integrinα3β1/Src signalling is inhibited by their interaction with THY1. Additionally, YAP/TAZ activity is regulated at the nuclear level. Under mild mechanical stress in the nucleus, YAP/TAZ are sequestered in the pool of SWI/SNF chromatin remodelling complexes containing ARID1A, which prevents YAP/TAZ from binding to TEADs
